RHEA:50124: resolvin D1 + NAD(+) = 8-oxoresolvin D1 + NADH + H(+)

Participants:
- resolvin D1 [resolvin D1(1−)]: CHEBI:132079; formula C22H31O5, charge -1; SMILES CC/C=C\C[C@H](O)/C=C/C=C\C=C\C=C\[C@@H](O)[C@@H](O)C/C=C\CCC(=O)[O-]
- NAD(+) [NAD(1−)]: CHEBI:57540; formula C21H26N7O14P2, charge -1; SMILES NC(=O)c1ccc[n+]([C@@H]2O[C@H](COP(=O)([O-])OP(=O)([O-])OC[C@H]3O[C@@H](n4cnc5c(N)ncnc54)[C@H](O)[C@@H]3O)[C@@H](O)[C@H]2O)c1
- 8-oxoresolvin D1 [8-oxoresolvin D1(1−)]: CHEBI:132080; formula C22H29O5, charge -1; SMILES CC/C=C\C[C@H](O)/C=C/C=C\C=C\C=C\C(=O)[C@@H](O)C/C=C\CCC(=O)[O-]
- NADH [NADH(2−)]: CHEBI:57945; formula C21H27N7O14P2, charge -2; SMILES NC(=O)C1=CN([C@@H]2O[C@H](COP(=O)([O-])OP(=O)([O-])OC[C@H]3O[C@@H](n4cnc5c(N)ncnc54)[C@H](O)[C@@H]3O)[C@@H](O)[C@H]2O)C=CC1
- H(+) [hydron]: CHEBI:15378; formula H, charge 1; SMILES [H+]
Reaction SMILES (left to right): CC/C=C\C[C@H](O)/C=C/C=C\C=C\C=C\[C@@H](O)[C@@H](O)C/C=C\CCC(=O)[O-].NC(=O)C1=CC=C[N+]([C@@H]2O[C@H](COP(=O)([O-])OP(=O)([O-])OC[C@H]3O[C@@H](N4C=NC5=C4N=CN=C5N)[C@H](O)[C@@H]3O)[C@@H](O)[C@H]2O)=C1>>CC/C=C\C[C@H](O)/C=C/C=C\C=C\C=C\C(=O)[C@@H](O)C/C=C\CCC(=O)[O-].NC(=O)C1=CN([C@@H]2O[C@H](COP(=O)([O-])OP(=O)([O-])OC[C@H]3O[C@@H](N4C=NC5=C4N=CN=C5N)[C@H](O)[C@@H]3O)[C@@H](O)[C@H]2O)C=CC1.[H+]
Status: approved, chemically balanced.

Enzymes curated in Swiss-Prot (6 proteins, 6 organisms):
- Homo sapiens (Human): HPGD, 15-hydroxyprostaglandin dehydrogenase [NAD(+)] (P15428; physiological direction left-to-right; experimental; PMID:22844113)
- Bos taurus (Bovine): HPGD, 15-hydroxyprostaglandin dehydrogenase [NAD(+)] (Q3T0C2; physiological direction left-to-right; by similarity)
- Cavia porcellus (Guinea pig): HPGD, 15-hydroxyprostaglandin dehydrogenase [NAD(+)] (P70684; physiological direction left-to-right; by similarity)
- Macaca fascicularis (Crab-eating macaque) (Cynomolgus monkey): HPGD, 15-hydroxyprostaglandin dehydrogenase [NAD(+)] (Q8MJY8; physiological direction left-to-right; by similarity)
- Mus musculus (Mouse): Hpgd, 15-hydroxyprostaglandin dehydrogenase [NAD(+)] (Q8VCC1; physiological direction left-to-right; by similarity)
- Rattus norvegicus (Rat): Hpgd, 15-hydroxyprostaglandin dehydrogenase [NAD(+)] (O08699; physiological direction left-to-right; by similarity)

Literature: PMID:17244615, PMID:22844113
